Myh4 (MGI:MGI:1339713)
GO-CAM causal activity model. Organism: Mus musculus.

Annotated activities:
- Myh4 has double-stranded RNA binding [sequence orthology: PMID 21266579]
- Myh4 acts causally upstream of or within response to muscle activity (occurs in striated muscle tissue) [direct assay: PMID 18310078]